RHEA:57820: AMP-polyphosphate phosphotransferase

Enzyme classification: EC 2.7.4.33, AMP-polyphosphate phosphotransferase
Equation: [phosphate](n) + ADP = [phosphate](n+1) + AMP
Left side:
- [phosphate](n): POLYMER:9859; formula HO(O3P)n, charge (-1)(-1)n; polymer of CHEBI:16838
- ADP [ADP(3−)]: CHEBI:456216; formula C10H12N5O10P2, charge -3; SMILES Nc1ncnc2c1ncn2[C@@H]1O[C@H](COP(=O)([O-])OP(=O)([O-])[O-])[C@@H](O)[C@H]1O
Right side:
- [phosphate](n+1): POLYMER:14280; formula HO(O3P)n+1, charge (-1)(-1)n+1; polymer of CHEBI:16838
- AMP [adenosine 5'-monophosphate(2−)]: CHEBI:456215; formula C10H12N5O7P, charge -2; SMILES Nc1ncnc2c1ncn2[C@@H]1O[C@H](COP(=O)([O-])[O-])[C@@H](O)[C@H]1O
Status: approved, chemically balanced.
Cross-references: MetaCyc RXN-20671

Enzymes curated in Swiss-Prot (5 proteins, 5 organisms):
- Acinetobacter johnsonii: pap, Polyphosphate:AMP phosphotransferase (Q83XD3; experimental; PMID:15262957, PMID:15716459, PMID:1655714)
- Erysipelotrichaceae bacterium: DHS57_05705, AMP/ADP-polyphosphate phosphotransferase (P0DY74; physiological direction right-to-left; experimental; PMID:39148801, PMID:40667417)
- Meiothermus ruber (strain ATCC 35948 / DSM 1279 / VKM B-1258 / 21) (Thermus ruber): K649_10090, AMP/ADP-polyphosphate phosphotransferase (M9XB82; physiological direction right-to-left; experimental; PMID:24532069)
- Pseudomonas aeruginosa (strain ATCC 15692 / DSM 22644 / CIP 104116 / JCM 14847 / LMG 12228 / 1C / PRS 101 / PAO1): PA3455, Polyphosphate:AMP phosphotransferase (Q9HYF1; experimental; PMID:19001261)
- Pseudomonas syringae pv. tomato (strain ATCC BAA-871 / DC3000): PSPTO_1640, Polyphosphate:AMP phosphotransferase (Q886D9; experimental; PMID:19001261)

Literature: PMID:19001261, PMID:24532069, PMID:15262957, PMID:15716459, PMID:1655714
